Ortholog: ATP-binding cassette, subfamily C (CFTR/MRP), member 1
KEGG ortholog K05665
Symbol: ABCC1
EC: 7.6.2.3

Pathways:
- Antifolate resistance (map01523)
- ABC transporters (map02010)
- Sphingolipid signaling pathway (map04071)
- Vitamin digestion and absorption (map04977)
- Folate transport and metabolism (map04981)
- MicroRNAs in cancer (map05206)

Diseases:
- Deafness, autosomal dominant (H00604)

Functional classification:
- KEGG Orthology (KO) > Brite Hierarchies > Protein families: signaling and cellular processes > Transporters
- Enzymes > 7. Translocases > 7.6  Catalysing the translocation of other compounds > 7.6.2  Linked to the hydrolysis of a nucleoside triphosphate > 7.6.2.3  ABC-type glutathione-S-conjugate transporter
- Transporters > ABC transporters, eukaryotic type > ABCC (CFTR/MRP) subfamily > ABCC1, 2, 3, 4, 5, 6, 10, 11, 12, 13 subgroups

Genes in model organisms:
- Homo sapiens (human): ABCC1
- Mus musculus (house mouse): Abcc1
- Drosophila melanogaster (fruit fly): MRP
- Caenorhabditis elegans (nematode): cft-1, mrp-2, mrp-1
- Saccharomyces cerevisiae (budding yeast): YCF1, YOR1, BPT1
- Rattus norvegicus (rat): Abcc1
- Danio rerio (zebrafish): abcc1, abcc6b.2, LOC137487238, abcc6a
- Schizosaccharomyces pombe (fission yeast): abc3, abc2

Cross-references:
- COG: COG1132
- GO: 0015431
- TC: 3.A.1.208.8 3.A.1.208.11

References:
- Cole SP et al. Overexpression of a transporter gene in a multidrug-resistant human lung cancer cell line. Science 258:1650-4 (1992) PMID:1360704
- Li ZS et al. The yeast cadmium factor protein (YCF1) is a vacuolar glutathione S-conjugate pump. J Biol Chem 271:6509-17 (1996) PMID:8626454
